# GPR68-LPAR3 complex

Organism: Homo sapiens
Source: CORUM
Cell line: HEK293 cells
Purification: beta galactosidase complementation
Reference: PMID 17023202

Subunits (2):
- LPAR3 (lysophosphatidic acid receptor 3): Lysophosphatidic acid receptor 3
- GPR68 (G protein-coupled receptor 68): Ovarian cancer G-protein coupled receptor 1

Synonyms: OGR1-LPAR3 complex
Functions: G protein-coupled receptor signaling pathway; lysophosphatidic acid receptor activity
